DAW1 (Homo sapiens): relations recorded in Comparative Toxicogenomics Database

DAW1 is affected by 2,2',5,5'-tetrachlorobiphenyl [PMID 36804509]; Copper [PMID 20971185]; N(alpha)-methyl-L-tryptophan [PMID 31054353]; aflatoxin B1 [PMID 30157460]; aldehyde [PMID 25014914]; all-trans-retinoic acid [PMID 33167477]; aristolochic acid A [PMID 33212167]; benzo[a]pyrene [PMID 22228805, 22316170, 27901495, 32234424]; benzo[e]pyrene [PMID 30157460]; bisphenol A [PMID 31601247]; butanal [PMID 26079696]; crocidolite asbestos [PMID 18687144]; dioxygen [PMID 26516004]; methapyrilene [PMID 30157460]; methylisothiazolinone [PMID 31629900]; paracetamol [PMID 26690555, 33387578]; pentanal [PMID 26079696]; propanal [PMID 26079696]; silicon dioxide [PMID 23806026, 25895662]; sodium arsenite [PMID 22714537]; temozolomide [PMID 31758290]; triclosan [PMID 30510588]; valproic acid [PMID 25979313].